Ortholog: pyruvate kinase
KEGG ortholog K00873
Symbol: PK, pyk
EC: 2.7.1.40

Reactions catalysed
  ATP + Pyruvate <=> ADP + Phosphoenolpyruvate (R00200)
  GTP + Pyruvate <=> GDP + Phosphoenolpyruvate (R00430)
  dATP + Pyruvate <=> dADP + Phosphoenolpyruvate (R01138)
  dGTP + Pyruvate <=> dGDP + Phosphoenolpyruvate (R01858)
  Nucleoside triphosphate + Pyruvate <=> NDP + Phosphoenolpyruvate (R02320)

Pathways
  Glycolysis / Gluconeogenesis (map00010)
  Pyruvate metabolism (map00620)
  Metabolic pathways (map01100)
  Biosynthesis of secondary metabolites (map01110)
  Microbial metabolism in diverse environments (map01120)
  Carbon metabolism (map01200)
  Biosynthesis of amino acids (map01230)
  Glucagon signaling pathway (map04922)
  Type II diabetes mellitus (map04930)
  Human papillomavirus infection (map05165)
  Viral carcinogenesis (map05203)
  Central carbon metabolism in cancer (map05230)

Modules
  Glycolysis (Embden-Meyerhof pathway), glucose => pyruvate (M00001)
  Glycolysis, core module involving three-carbon compounds (M00002)

Functional classification
  KEGG Orthology (KO) > Brite Hierarchies > Protein families: genetic information processing > Membrane trafficking
  KEGG Orthology (KO) > Brite Hierarchies > Protein families: signaling and cellular processes > Exosome
  Enzymes > 2. Transferases > 2.7  Transferring phosphorus-containing groups > 2.7.1  Phosphotransferases with an alcohol group as acceptor > 2.7.1.40  pyruvate kinase
  Membrane trafficking > Autophagy > Chaperone mediated autophagy (CMA) > Selective cargos
  Exosome > Exosomal proteins > Proteins found in most exosomes

Genes in model organisms
  Homo sapiens (human): PKM
  Mus musculus (house mouse): Pkm
  Drosophila melanogaster (fruit fly): CG11249, CG12229, CG2964, CG7069, PyK, CG7362
  Caenorhabditis elegans (nematode): pyk-1, pyk-2
  Saccharomyces cerevisiae (budding yeast): CDC19, PYK2
  Arabidopsis thaliana (thale cress): PKp3, AT2G36580, AT3G04050, PKP-ALPHA, AT3G25960, AT3G49160, AT3G52990, AT3G55650, AT3G55810, AT4G26390, AT5G08570, PKP-BETA1, AT5G56350, AT5G63680
  Escherichia coli K-12 MG1655: pykF, pykA
  Bacillus subtilis subsp. subtilis 168: pyk
  Rattus norvegicus (rat): Pkml1, Pkm-ps20, Pkm
  Danio rerio (zebrafish): pklr, pkma, pkmb
  Schizosaccharomyces pombe (fission yeast): pyk1
  Oryza sativa japonica (Japanese rice): 4324263, 4327173, 4333694, 4337406, 4342564, 4349454, OsJ_32969, 4350078, OsJ_35209
  Mycobacterium tuberculosis H37Rv: pykA
  Pseudomonas aeruginosa PAO1: pykF, pykA
  Synechocystis sp. PCC 6803: pykF

Cross-references
  COG: COG0469
  GO: 0004743

References
  Mazurek S. Pyruvate kinase type M2: a key regulator of the metabolic budget system in tumor cells. Int J Biochem Cell Biol 43:969-80 (2011) doi:10.1016/j.biocel.2010.02.005
  Tani K et al. Human M2-type pyruvate kinase: cDNA cloning, chromosomal assignment and expression in hepatoma. Gene 73:509-16 (1988) PMID:2854097
